Source: MetaCyc pathway diagram

Processes:
1. H2O + biochanin A-7-O-glucoside-6''-malonate => biochanin A-7-O-glucoside + H+ + malonate
   catalysed by: isoflavone-7-O-glucoside-6''-O-malonate malonylesterase (needs or is activated by (S)-malate, citrate, succinate, D-threo-isocitrate) (inhibited by Hg2+, p-hydroxymercuribenzoate)
2. biochanin A-7-O-glucoside + H2O => D-glucopyranose + H+ + biochanin-A
   catalysed by: isoflavone-7-O-glucoside β-glucosidase (inhibited by Hg2+)
3. biochanin-A + UDP-α-D-glucose => biochanin A-7-O-glucoside + UDP
   catalysed by: isoflavone7-O-glucosyltransferase
4. biochanin A-7-O-glucoside + malonyl-CoA => biochanin A-7-O-glucoside-6''-malonate + coenzyme A
   catalysed by: isoflavone-7-O-glucoside-6''-O-malonyltransferase

Pathway name: biochanin A conjugates interconversion

Identifier: PWY-2861
